thermozymocidin
Homo sapiens, Comparative Toxicogenomics Database, MeSH C001996

Interactions in context:
- thermozymocidin inhibits the reaction [Dronabinol results in increased activity of CASP3 protein] (PMID 16818650)
- thermozymocidin inhibits the reaction [gamma-Tocopherol results in increased activity of CASP3 protein] (PMID 15596715)
- thermozymocidin inhibits the reaction [bisphenol A results in decreased expression of CDH1 mRNA] (PMID 39809339)
- thermozymocidin inhibits the reaction [bisphenol A results in decreased expression of CDH1 protein] (PMID 39809339)
- thermozymocidin inhibits the reaction [bisphenol A results in increased expression of CERS2 mRNA] (PMID 39809339)
- thermozymocidin inhibits the reaction [bisphenol A results in increased expression of CERS2 protein] (PMID 39809339)
- thermozymocidin inhibits the reaction [bisphenol A results in increased expression of CERS6 mRNA] (PMID 39809339)
- thermozymocidin inhibits the reaction [bisphenol A results in increased expression of CERS6 protein] (PMID 39809339)
- thermozymocidin inhibits the reaction [fumonisin B1 results in increased expression of DDIT3 protein] (PMID 31891755)
- thermozymocidin inhibits the reaction [Resveratrol results in increased expression of DDIT3 protein] (PMID 24264887)
- thermozymocidin inhibits the reaction [[Sorafenib co-treated with Vorinostat] affects the localization of and results in increased activity of FAS protein] (PMID 18787411)
- thermozymocidin inhibits the reaction [fumonisin B1 results in increased expression of HSPA5 protein] (PMID 31891755)
- thermozymocidin inhibits the reaction [Dronabinol results in increased expression of and affects the localization of and affects the lipidation of MAP1LC3B protein] (PMID 27635674)
- thermozymocidin inhibits the reaction [Dronabinol results in increased expression of NUPR1 mRNA] (PMID 16818650)
- thermozymocidin inhibits the reaction [Resveratrol results in decreased activity of ODC1 protein] (PMID 17521618)
- thermozymocidin inhibits the reaction [Resveratrol results in increased cleavage of PARP1 protein] (PMID 24264887)
- thermozymocidin inhibits the reaction [bisphenol A results in increased phosphorylation of SMAD2 protein] (PMID 39809339)
- thermozymocidin inhibits the reaction [bisphenol A results in increased phosphorylation of SMAD3 protein] (PMID 39809339)
- thermozymocidin inhibits the reaction [bisphenol A results in increased expression of SNAI1 mRNA] (PMID 39809339)
- thermozymocidin inhibits the reaction [bisphenol A results in increased expression of SNAI1 protein] (PMID 39809339)
- thermozymocidin inhibits the reaction [bisphenol A results in increased expression of SPTLC1 mRNA] (PMID 39809339)
- thermozymocidin inhibits the reaction [bisphenol A results in increased expression of SPTLC1 protein] (PMID 39809339)
- thermozymocidin inhibits the reaction [bisphenol A results in increased expression of TGFB1 mRNA] (PMID 39809339)
- thermozymocidin inhibits the reaction [bisphenol A results in increased expression of TGFB1 protein] (PMID 39809339)
- thermozymocidin inhibits the reaction [bisphenol A results in increased expression of VIM mRNA] (PMID 39809339)
- thermozymocidin inhibits the reaction [bisphenol A results in increased expression of VIM protein] (PMID 39809339)

Effects on cell and tissue processes:
- thermozymocidin inhibits the reaction [gamma-Tocopherol results in increased apoptotic DNA fragmentation], in Prostate, Cell Line, Tumor (PMID 15596715)
- thermozymocidin inhibits the reaction [Etoposide results in increased apoptotic process], in Jurkat Cells (PMID 18270325)
- thermozymocidin inhibits the reaction [fumonisin B1 results in increased apoptotic process], in Stomach, Epithelial Cells, Cell Line (PMID 31891755)
- thermozymocidin inhibits the reaction [fumonisin B1 results in decreased cellular metabolic process], in Stomach, Epithelial Cells, Cell Line (PMID 31891755)
- thermozymocidin inhibits the reaction [[Dronabinol results in increased positive regulation of lysosomal membrane permeability] which results in increased negative regulation of protein localization to lysosome], in Astrocytes, Cell Line, Tumor (PMID 27635674)
- thermozymocidin inhibits the reaction [[Dronabinol results in increased positive regulation of lysosomal membrane permeability] which results in increased negative regulation of protein localization to lysosome], in Melanocytes, Cell Line, Tumor (PMID 27635674)
- thermozymocidin inhibits the reaction [[[Dronabinol results in increased positive regulation of lysosomal membrane permeability] which results in increased negative regulation of protein localization to lysosome] which affects the localization of CTSB protein], in Astrocytes, Cell Line, Tumor (PMID 27635674)
- thermozymocidin inhibits the reaction [[[Dronabinol results in increased positive regulation of lysosomal membrane permeability] which results in increased negative regulation of protein localization to lysosome] which affects the localization of CTSB protein], in Melanocytes, Cell Line, Tumor (PMID 27635674)
- thermozymocidin inhibits the reaction [[[Dronabinol results in increased positive regulation of lysosomal membrane permeability] which results in increased negative regulation of protein localization to lysosome] which affects the localization of CTSL protein], in Astrocytes, Cell Line, Tumor (PMID 27635674)
- thermozymocidin results in increased negative regulation of serine C-palmitoyltransferase activity, in Astrocytes, Cell Line, Tumor (PMID 27635674)
- thermozymocidin inhibits the reaction [bisphenol A results in increased positive regulation of cell migration], in HCT116 Cells, Colon, Rectum (PMID 39809339)
- thermozymocidin inhibits the reaction [bisphenol A results in increased positive regulation of cell population proliferation], in HCT116 Cells (PMID 39809339)
- thermozymocidin inhibits the reaction [bisphenol A results in increased positive regulation of ceramide biosynthetic process], in HCT116 Cells (PMID 39809339)
- thermozymocidin inhibits the reaction [Dronabinol results in increased positive regulation of lysosomal membrane permeability], in Astrocytes, Cell Line, Tumor (PMID 27635674)
- thermozymocidin inhibits the reaction [Dronabinol results in increased positive regulation of lysosomal membrane permeability], in Melanocytes, Cell Line, Tumor (PMID 27635674)
- thermozymocidin inhibits the reaction [Dronabinol results in increased positive regulation of release of cytochrome c from mitochondria], in Astrocytes, Cell Line, Tumor (PMID 27635674)
- thermozymocidin results in increased positive regulation of release of cytochrome c from mitochondria, in Astrocytes, Cell Line, Tumor (PMID 27635674)
